Reaction: 2-methylpropanoyl-CoA (MNXM1104531) + 7 malonyl-CoA (MNXM1106093) + 5 methylmalonyl-CoA (MNXM1107905) + 21 H(+) (MNXM1) + 9 NADPH (MNXM738702) = 12 CO2 (MNXM13) + 9 NADP(+) (MNXM5) + 6,8a-Seco-6,8a-deoxy-5-oxoavermectin''2b''aglycone (MNXM6946) + 13 CoA (MNXM727276) + 5 H2O (WATER)
Mass and charge balanced.
Compounds:
- 2-methylpropanoyl-CoA (MNXM1104531; chebi:57338), C25H38N7O17P3S, charge -4, SMILES CC(C)C(=O)SCCNC(=O)CCNC(=O)[C@H](O)C(C)(C)COP(=O)([O-])OP(=O)([O-])OC[C@H]1O[C@@H](N2C=NC3=C2N=CN=C3N)[C@H](O)[C@@H]1OP(=O)([O-])[O-]
- malonyl-CoA (MNXM1106093; chebi:57384), C24H33N7O19P3S, charge -5, SMILES CC(C)(COP(=O)([O-])OP(=O)([O-])OC[C@H]1O[C@@H](N2C=NC3=C2N=CN=C3N)[C@H](O)[C@@H]1OP(=O)([O-])[O-])[C@@H](O)C(=O)NCCC(=O)NCCSC(=O)CC(=O)[O-]
- methylmalonyl-CoA (MNXM1107905; chebi:59916), C25H35N7O19P3S, charge -5, SMILES CC(C(=O)[O-])C(=O)SCCNC(=O)CCNC(=O)[C@H](O)C(C)(C)COP(=O)([O-])OP(=O)([O-])OC[C@H]1O[C@@H](N2C=NC3=C2N=CN=C3N)[C@H](O)[C@@H]1OP(=O)([O-])[O-]
- H(+) (MNXM1; mnx:PROTON), H, charge 1, SMILES [H+]
- NADPH (MNXM738702; chebi:57783), C21H26N7O17P3, charge -4, SMILES NC(=O)C1=CN([C@@H]2O[C@H](COP(=O)([O-])OP(=O)([O-])OC[C@H]3O[C@@H](N4C=NC5=C4N=CN=C5N)[C@H](OP(=O)([O-])[O-])[C@@H]3O)[C@@H](O)[C@H]2O)C=CC1
- CO2 (MNXM13; chebi:16526), CO2, charge 0, SMILES O=C=O
- NADP(+) (MNXM5; chebi:58349), C21H25N7O17P3, charge -3, SMILES NC(=O)C1=CC=C[N+]([C@@H]2O[C@H](COP(=O)([O-])OP(=O)([O-])OC[C@H]3O[C@@H](N4C=NC5=C4N=CN=C5N)[C@H](OP(=O)([O-])[O-])[C@@H]3O)[C@@H](O)[C@H]2O)=C1
- 6,8a-Seco-6,8a-deoxy-5-oxoavermectin''2b''aglycone (MNXM6946; chebi:182619), C33H48O8, charge 0, SMILES CC1=C[C@H]2C(=O)O[C@H]3C[C@@H](C/C=C(\C)[C@@H](O)[C@@H](C)/C=C/C=C(\C)[C@]2(O)CC1=O)O[C@]1(C3)C[C@H](O)[C@H](C)[C@@H](C(C)C)O1
- CoA (MNXM727276; chebi:57287), C21H32N7O16P3S, charge -4, SMILES CC(C)(COP(=O)([O-])OP(=O)([O-])OC[C@H]1O[C@@H](N2C=NC3=C2N=CN=C3N)[C@H](O)[C@@H]1OP(=O)([O-])[O-])[C@@H](O)C(=O)NCCC(=O)NCCS
- H2O (WATER; mnx:WATER), H2O, charge 0, SMILES [H]O[H]

The same reaction in each source database:
- KEGG: 2-Methylpropanoyl-CoA + 5 Methylmalonyl-CoA + 7 Malonyl-CoA + 9 NADPH + 9 H+ <=> 6,8a-Seco-6,8a-deoxy-5-oxoavermectin ''2b'' aglycone + 12 CO2 + 13 CoA + 5 H2O + 9 NADP+
- ModelSEED: 9 NADPH + 21 H+ + 7 Malonyl-CoA + Isobutyryl-CoA + 5 Methylmalonyl-CoA = 5 H2O + 9 NADP + 13 CoA + 12 CO2 + 6,8a-Seco-6,8a-deoxy-5-oxoavermectin ''2b'' aglycone

Names: R06482

Source identifiers: KEGG R06482, ModelSEED rxn15626
MetaNetX MNXR110287
